# AR-DTX3L-PARP9 complex

Organism: Homo sapiens
Source: CORUM
Cell line: PC3 cells; HEK293T cells
Purification: coimmunoprecipitation; mass spectrometry studies of complexes
Reference: PMID 33976187

Formation of the AR-DTX3L-PARP9 complex is enhanced by androgen receptor ligand R1881 (Metribolone). The DTX3L-PARP9 heterodimer bound to AR has ubiquitin E3 and ADP-ribosyltransferase activities.

Subunits (3):
- AR (androgen receptor): Androgen receptor
- DTX3L (deltex E3 ubiquitin ligase 3L): E3 ubiquitin-protein ligase DTX3L
- PARP9 (poly(ADP-ribose) polymerase family member 9): Protein mono-ADP-ribosyltransferase PARP9

Synonyms: AR-Dtx3L-Parp9 complex
Functions: nucleus; regulation of DNA-templated transcription; cellular response to hormone stimulus
Drugs: Using gene expression experiments in VCaP cells, it was shown that (the non-FDA approved drug) Metribolone (R1881) regulated the expression of more than 7000 genes (PMID: 33976187).
